MNXR146299: Rhodopsin retinyltransferase (spontaneous)

Reaction: 11-cis-retinal (MNXM1364166) = Rhodopsin (MNXM734359) + H2O (WATER)
Not balanced or not checked.
Compounds:
- 11-cis-retinal (MNXM1364166; chebi:16066), C20H28O, charge 0, SMILES CC1=C(/C=C/C(C)=C/C=C\C(C)=C\C=O)C(C)(C)CCC1
- Rhodopsin (MNXM734359; biggM:rhodopsin)
- H2O (WATER; mnx:WATER), H2O, charge 0, SMILES [H]O[H]

The same reaction in each source database:
- BiGG RHODOPSINRT (Rhodopsin retinyltransferase (spontaneous)): H2O H2O + Rhodopsin = 2 H+ + 11-cis-Retinal
